MNXR204370: reaction in the MetaNetX namespace

Reaction: (S)-carnitine + (2E)-2-methylbut-2-enoyl-CoA = CoA + O-tiglylcarnitine
Mass and charge balanced.
Compounds:
- (S)-carnitine (MNXM1105736; chebi:11060), C7H15NO3, charge 0, SMILES C[N+](C)(C)C[C@@H](O)CC(=O)[O-]
- (2E)-2-methylbut-2-enoyl-CoA (MNXM1364002; chebi:57337), C26H38N7O17P3S, charge -4, SMILES C/C=C(\C)C(=O)SCCNC(=O)CCNC(=O)[C@H](O)C(C)(C)COP(=O)([O-])OP(=O)([O-])OC[C@H]1O[C@@H](N2C=NC3=C2N=CN=C3N)[C@H](O)[C@@H]1OP(=O)([O-])[O-]
- CoA (MNXM727276; chebi:57287), C21H32N7O16P3S, charge -4, SMILES CC(C)(COP(=O)([O-])OP(=O)([O-])OC[C@H]1O[C@@H](N2C=NC3=C2N=CN=C3N)[C@H](O)[C@@H]1OP(=O)([O-])[O-])[C@@H](O)C(=O)NCCC(=O)NCCS
- O-tiglylcarnitine (MNXM729945; chebi:71179), C12H21NO4, charge 0, SMILES C/C=C(\C)C(=O)OC(CC(=O)[O-])C[N+](C)(C)C

The same reaction in each source database:
- VMH C51CPT1: L-Carnitine + 2-methylcrotonoyl-CoA(4-) => Coenzyme A + tiglyl carnitine
